Level of organisation: Tissue
Organ: kidney
Component: process kidney plasma flow trait (VT:0005524), action decreased
Upstream events: Occurrence, Cytoplasmic vacuolization (Renal tubule); Occurrence, Cystic dilatation (renal tubule); Occurrence, Cytoplasmic vacuolization (podocyte)
Downstream events: Occurrence, Kidney toxicity
Taxa (evidence): Sprague-Dawley (moderate), human

Name: Decreased, Renal plasma flow
Key event 820, AOP-Wiki

Part of:
- Kidney dysfunction by decreased thyroid hormone (AOP 128, as key event)